Candidate Homo sapiens genes, from OCR of the figure and alias matching: NLRP3, IL18, IL6

Caption: Colchicine affects interleukin 1β/interleukin 6 pathway through NLRP3 inflammasome. Colchicine prevents assembly of NLRP3 inflammasome in cells by inhibiting the function of microtubules, thus reducing the maturation and release of IL-1β and further reducing release of IL-6 from various types of cells.
Paper: Anti-inflammatory Therapy for Coronary Atherosclerotic Heart Disease: Unanswered Questions Behind Existing Successes. Jun Ma, et al. Front Cardiovasc Med. 2020;7:631398. PMC7882495, F1
Pathway figure: Colchicine affects interleukin 1B/interleukin 6 pathway through NLRP3 inflammasome
